FMNL1: pathway-derived functional interactions
Reactome functional interaction network. Organism: Homo sapiens.

FMNL1 is functionally linked, without direction, to [same complex, shared input] ACTB, ACTG1, CDC42, RAC1, SRGAP2.